Organism: Pseudomonas aeruginosa PAO1
Location: Cytoplasmic Membrane
General function: metabolic process
Specific function: sulfuric ester hydrolase activity, catalytic activity

Gene Ontology:
Function: sulfuric ester hydrolase activity; catalytic activity
Process: metabolic process

Protein: hypothetical protein (PA0924)